ModelSEED model template for archaea, version 6. Each reaction is followed by the functional roles that bring it into a model.

2 H2O + O2 => 2 H2O2 (rxn00006; conditional)
  requires: Catalase (EC 1.11.1.6) OR Catalase KatE-intracellular protease (EC 1.11.1.6) OR Catalase KatE (EC 1.11.1.6) OR Catalase-peroxidase KatG (EC 1.11.1.21)
Tartrate => H2O + Oxaloacetate (rxn00245; conditional)
  requires: L(+)-tartrate dehydratase alpha subunit (EC 4.2.1.32) AND L(+)-tartrate dehydratase beta subunit (EC 4.2.1.32)
NAD + L-Malate <=> NADH + Oxaloacetate + H+ (rxn00248; conditional)
  requires: Malate dehydrogenase (EC 1.1.1.37), chloroplast precursor OR Malate dehydrogenase (EC 1.1.1.37), mitochondrial precursor OR Putative malate dehydrogenase (EC 1.1.1.37), similar to archaeal MJ1425 OR Malate dehydrogenase (EC 1.1.1.37)
H2O + Acetyl-CoA + Oxaloacetate => CoA + H+ + Citrate (rxn00256; conditional)
  requires: Citrate synthase, mitochondrial precursor (EC 2.3.3.1) OR Citrate synthase (si) (EC 2.3.3.1)
2 Acetyl-CoA <=> CoA + Acetoacetyl-CoA (rxn00178; conditional)
  requires: 3-ketoacyl-CoA thiolase [isoleucine degradation] (EC 2.3.1.16) OR 3-ketoacyl-CoA thiolase (EC 2.3.1.16) OR Acetyl-CoA acetyltransferase (EC 2.3.1.9) OR thiolase family protein OR Probable acetyl-CoA acetyltransferase FadA5 (EC 2.3.1.9) OR putative thiolase OR 3-ketoacyl-CoA thiolase OR acetyl-CoA acetyltransferase OR putative acyltransferase OR possible acetyl-CoA acetyltransferase
NADP + (R)-3-Hydroxybutanoyl-CoA <=> NADPH + H+ + Acetoacetyl-CoA (rxn01453; conditional)
  requires: Acetoacetyl-CoA reductase (EC 1.1.1.36) OR Acetoacetyl-CoA reductase (EC 1.1.1.36) of ethylmalonyl-CoA pathway
4-Hydroxy-2-oxoglutarate <=> Pyruvate + Glyoxalate (rxn00328; conditional)
  requires: 2-dehydro-3-deoxyphosphogluconate aldolase (EC 4.1.2.14) AND 4-Hydroxy-2-oxoglutarate aldolase (EC 4.1.3.16)
2 Glyoxalate + H+ => CO2 + Tartronate semialdehyde (rxn00010; conditional)
  requires: Glyoxylate carboligase (EC 4.1.1.47)
Hydroxypyruvate <=> Tartronate semialdehyde (rxn01015; conditional)
  requires: Hydroxypyruvate isomerase (EC 5.3.1.22)
NAD + Glycerate <=> NADH + H+ + Tartronate semialdehyde (rxn01280; conditional)
  requires: 2-hydroxy-3-oxopropionate reductase (EC 1.1.1.60)
NADP + Glycerate <=> NADPH + H+ + Tartronate semialdehyde (rxn01281; conditional)
  requires: 2-hydroxy-3-oxopropionate reductase (EC 1.1.1.60)
H2O + Acetyl-CoA + Glyoxalate => CoA + H+ + L-Malate (rxn00330; conditional)
  requires: Malate synthase (EC 2.3.3.9) OR Malate synthase G (EC 2.3.3.9)
NADPH + Glyoxalate + H+ => NADP + Glycolate (rxn00324; conditional)
  requires: Hydroxypyruvate reductase (EC 1.1.1.81) OR Glyoxylate reductase (EC 1.1.1.79) OR glyoxylate reductase (NADP+) (EC 1.1.1.79)
O2 + Glycolate => H2O2 + Glyoxalate (rxn00333; conditional)
  requires: Glycolate oxidase (EC 1.1.3.15) OR (Glycolate dehydrogenase (EC 1.1.99.14), subunit GlcD AND Predicted glycolate dehydrogenase, 2-subunit type (EC 1.1.99.14), iron-sulfur subunit GlcF)
H2O + O2 + Glyoxalate => H2O2 + H+ + Oxalate (rxn00325; conditional)
O2 + 2 H+ + Oxalate => 2 CO2 + H2O2 (rxn00204; conditional)
CO2 + 2-Hydroxy-3-oxoadipate <=> 2-Oxoglutarate + Glyoxalate + H+ (rxn00332; conditional)
NADP + CoA + Glyoxalate <=> NADPH + Oxalyl-CoA (rxn00326; conditional)
H+ + Oxalyl-CoA => CO2 + Formyl-CoA (rxn01395; conditional)
  requires: Oxalyl-CoA decarboxylase (EC 4.1.1.8)
H2O + Formyl-CoA => CoA + Formate + 2 H+ (rxn00372; conditional)
3-Oxalomalate <=> Oxaloacetate + Glyoxalate (rxn00334; conditional)
NADH + Glyoxalate + H+ => NAD + Glycolate (rxn00512; conditional)
  requires: Glyoxylate/hydroxypyruvate reductase A (EC 1.1.1.79) (EC 1.1.1.81) OR Glyoxylate reductase (EC 1.1.1.26)
Isocitrate => Succinate + Glyoxalate (rxn00336; conditional)
  requires: Isocitrate lyase (EC 4.1.3.1) OR Isocitrate lyase (EC 4.1.3.1), group III, Mycobacterial type ICL2
Glyoxalate + H+ + Propionyl-CoA <=> L-erythro-3-Methylmalyl-CoA (rxn00682; conditional)
  requires: Malyl-CoA lyase (EC 4.1.3.24) OR L-malyl-CoA/beta-methylmalyl-CoA lyase (EC 4.1.3.24) OR Beta-methylmalyl-CoA lyase (EC 4.1.3.-)
L-erythro-3-Methylmalyl-CoA <=> H2O + Mesaconyl-CoA (rxn03440; conditional)
ATP + Formate + H+ => ADP + Formyl phosphate (rxn00370; conditional)
NAD + Formate => NADH + CO2 (rxn00371; conditional)
  requires: Putative formate dehydrogenase oxidoreductase protein AND Formate dehydrogenase N gamma subunit (EC 1.2.1.2) AND Formate dehydrogenase related protein AND Formate dehydrogenase chain D (EC 1.2.1.2) AND Formate dehydrogenase O beta subunit (EC 1.2.1.2) AND Formate dehydrogenase O alpha subunit (EC 1.2.1.2) AND Anaerobic dehydrogenases, typically selenocysteine-containing AND Formate dehydrogenase N alpha subunit (EC 1.2.1.2) AND NAD-dependent formate dehydrogenase (EC 1.2.1.2) AND NAD-dependent formate dehydrogenase beta subunit AND Formate dehydrogenase N beta subunit (EC 1.2.1.2) AND Formate dehydrogenase O gamma subunit (EC 1.2.1.2) AND NAD-dependent formate dehydrogenase delta subunit AND NAD-dependent formate dehydrogenase alpha subunit AND NAD-dependent formate dehydrogenase gamma subunit
H2O + Formamide <=> NH3 + Formate (rxn00374; conditional)
  requires: Formamidase amiF (EC 3.5.1.49) OR Formamidase (EC 3.5.1.49)
H2O + N-Formyl-L-glutamate <=> L-Glutamate + Formate (rxn00375; conditional)
  requires: N-formylglutamate deformylase (EC 3.5.1.68) OR N-formylglutamate deformylase (EC 3.5.1.68) [alternative form]
ATP + NH3 + L-Glutamate => ADP + Phosphate + L-Glutamine + H+ (rxn00187; conditional)
  requires: Putative glutamine synthetase, Rickettsiales type (EC 6.3.1.2) OR Glutamine synthetase (EC 6.3.1.2) OR Glutamine synthetase, clostridia type (EC 6.3.1.2) OR Glutamine synthetase type III, GlnN (EC 6.3.1.2) OR Glutamine synthetase type I (EC 6.3.1.2) OR Glutamine synthetase type II, eukaryotic (EC 6.3.1.2) OR glutamine synthetase family protein OR Glutamine synthetase type III (EC 6.3.1.2)
H2O + N-Formyl-L-aspartate <=> L-Aspartate + Formate (rxn00376; conditional)
H2O + N-Formyl-L-methionine <=> Formate + L-Methionine (rxn00455; conditional)
Succinyl-CoA => L-methylmalonyl-CoA (rxn00602; conditional)
  requires: Methylmalonyl-CoA mutase (EC 5.4.99.2) AND Methylmalonyl-CoA mutase small subunit, MutA (EC 5.4.99.2) AND Methylmalonyl-CoA mutase large subunit, MutB (EC 5.4.99.2)
H+ + Succinyl-CoA + Oxalate <=> Succinate + Oxalyl-CoA (rxn01136; conditional)
ATP + CoA + Oxalate => PPi + AMP + Oxalyl-CoA (rxn01135; conditional)
H2O + 10-Formyltetrahydrofolate => Formate + H+ + Tetrahydrofolate (rxn00691; conditional)
  requires: Formyltetrahydrofolate deformylase (EC 3.5.1.10)
NAD + Glycine + Tetrahydrofolate => NADH + CO2 + NH3 + 5-10-Methylenetetrahydrofolate (rxn00908; conditional)
CoA + H+ + 3-Ethylmalate <=> H2O + Glyoxalate + Butyryl-CoA (rxn00876; conditional)
CoA + 2 H+ + 3-Propylmalate <=> H2O + Glyoxalate + Pentanoyl-CoA (rxn02178; conditional)
Malyl-CoA <=> Acetyl-CoA + Glyoxalate (rxn00331; conditional)
  requires: Malyl-CoA lyase (EC 4.1.3.24)
ATP + CoA + L-Malate => ADP + Phosphate + Malyl-CoA (rxn00934; conditional)
Citrate <=> H2O + cis-Aconitate (rxn00974; conditional)
  requires: Aconitate hydratase 2 (EC 4.2.1.3) OR Aconitate hydratase large subunit (EC 4.2.1.3) OR Aconitate hydratase small subunit (EC 4.2.1.3) OR Aconitate hydratase (EC 4.2.1.3) OR Aconitase family protein YbhJ
Isocitrate <=> H2O + cis-Aconitate (rxn01388; conditional)
  requires: Aconitate hydratase 2 (EC 4.2.1.3) OR Aconitate hydratase (EC 4.2.1.3) OR (Aconitate hydratase large subunit (EC 4.2.1.3) AND Aconitate hydratase small subunit (EC 4.2.1.3)) OR Aconitase family protein YbhJ
NAD + 1,2-Ethanediol <=> NADH + H+ + Glycolaldehyde (rxn01305; conditional)
H2O + NAD + Glycolaldehyde => NADH + 2 H+ + Glycolate (rxn00979; conditional)
  requires: Glycolaldehyde dehydrogenase (EC 1.2.1.21)
ATP + Propionyl-CoA + H2CO3 => ADP + Phosphate + H+ + D-methylmalonyl-CoA (rxn01355; conditional)
  requires: Propionyl-CoA carboxylase biotin-containing subunit (EC 6.4.1.3) AND Propionyl-CoA carboxylase carboxyl transferase subunit (EC 6.4.1.3) AND Propionyl-CoA carboxylase beta chain (EC 6.4.1.3) AND Propionyl-CoA carboxylase alpha chain (EC 6.4.1.3)
L-methylmalonyl-CoA <=> D-methylmalonyl-CoA (rxn01996; conditional)
  requires: Methylmalonyl-CoA epimerase (EC 5.1.99.1)
H2O + N-Formylkynurenine <=> Formate + H+ + L-Kynurenine (rxn01437; conditional)
  requires: Kynurenine formamidase, bacterial (EC 3.5.1.9) OR Kynurenine formamidase (EC 3.5.1.9)
H2O + DMF <=> Formate + (CH3)2NH (rxn01817; conditional)
Tartrate <=> meso-Tartrate (rxn01848; conditional)
  requires: tartrate epimerase (EC 5.1.2.5)
NAD + meso-Tartrate <=> NADH + H+ + Dihydroxyfumarate (rxn01846; conditional)
CO2 + Hydroxypyruvate <=> H+ + Dihydroxyfumarate (rxn01012; gapfilling)
H+ + Hydroxypyruvate => CO2 + Glycolaldehyde (rxn01014; conditional)
H2O + trans-2,3-Epoxysuccinate <=> meso-Tartrate (rxn01849; conditional)
NAD + meso-Tartrate <=> NADH + H+ + Oxaloglycolate (rxn01847; conditional)
  requires: Tartrate decarboxylase (EC 4.1.1.73) AND D-malic enzyme (EC 1.1.1.83)
NAD + CO2 + Glycerate <=> NADH + 2 H+ + Oxaloglycolate (rxn01283; conditional)
(R)-3-Hydroxybutanoyl-CoA <=> H2O + Crotonyl-CoA (rxn02168; conditional)
  requires: 3-hydroxybutyryl-CoA dehydratase (EC 4.2.1.55)
O2 + D-Ribulose 1,5-bisphosphate => 2 H+ + 3-Phosphoglycerate + 2-Phosphoglycolate (rxn02251; conditional)
H2O + 2-Phosphoglycolate => Phosphate + Glycolate (rxn00980; conditional)
  requires: Phosphoglycolate phosphatase (EC 3.1.3.18) OR Similar to phosphoglycolate phosphatase, clustered with ubiquinone biosynthesis SAM-dependent O-methyltransferase OR Similar to phosphoglycolate phosphatase, clustered with ribosomal large subunit pseudouridine synthase C OR Phosphoglycolate phosphatase, archaeal type (EC 3.1.3.18)
NAD + Tartrate <=> NADH + H+ + Oxaloglycolate (rxn04143; conditional)
  requires: Tartrate decarboxylase (EC 4.1.1.73) AND D-malic enzyme (EC 1.1.1.83)
NADP + CO2 + Glycerate <=> NADPH + 2 H+ + Oxaloglycolate (rxn01284; conditional)
H+ + Oxalate => CO2 + Formate (rxn00373; conditional)
H+ + Dihydroxyfumarate => CO2 + Tartronate semialdehyde (rxn02242; conditional)
Dihydroxyfumarate <=> Oxaloglycolate (rxn02243; gapfilling)
2 L-Glutamate + 2 Oxidizedferredoxin <=> 2-Oxoglutarate + L-Glutamine + 2 H+ + 2 Reducedferredoxin (rxn12822; conditional)
  requires: Ferredoxin-dependent glutamate synthase (EC 1.4.7.1)

These steps belong to the pathway Glyoxylate and dicarboxylate metabolism.